Automatic matches of the figure's words to Homo sapiens gene names (unchecked): CYP51A1, C5, ERG, MSMO1, KCNH6, CUZD1

Caption: The figure shows the metabolic steps leading from farnesyl-diphosphate to ergosterol (in yeast, and in T. cruzi epimastigotes) or to different 24-alkylsterols (in T. cruzi amastigotes ), and the corresponding yeast and T. cruzi enzymes that catalyze these steps. The two methyl groups at C4 are removed in two rounds of successive C4-oxidation, C4-decarboxylation and C3-ketoreduction (*). Gene names used are those in and . Unknown/hypothetical assignments are shown with question marks.
Paper: Genetic Profiling of the Isoprenoid and Sterol Biosynthesis Pathway Genes of Trypanosoma cruzi . Raúl O. Cosentino, et al. PLoS One. 2014;9(5):e96762. PMC4020770, F3
Pathway figure: Genetic Profiling of the Isoprenoid and Sterol Biosynthesis Pathway Genes of Trypanosoma cruzi
